Data on one enzyme class from the literature (BRENDA) (part 1 of 12)
Reaction: protoheme + 3 [reduced NADPH-hemoprotein reductase] + 3 O2 = Biliverdin + Fe2+ + CO + 3 [oxidized NADPH-hemoprotein reductase] + 3 H2O
Reaction and mechanism in Rattus norvegicus: protoheme + 3 [reduced NADPH-hemoprotein reductase] + 3 O2 = biliverdin + Fe2+ + CO + 3 [oxidized NADPH-hemoprotein reductase] + 3 H2O (mechanism) [Maines 1977b]; protoheme + 3 [reduced NADPH-hemoprotein reductase] + 3 O2 = biliverdin + Fe2+ + CO + 3 [oxidized NADPH-hemoprotein reductase] + 3 H2O (hydroperoxoferri-heme oxygenase-1 is the reactive species directly forming the alpha-meso-hydroxyheme product by attack of the distal OH of the hydroperoxo moiety at the heme alpha-carbon) [Davydov 2002]; protoheme + 3 [reduced NADPH-hemoprotein reductase] + 3 O2 = biliverdin + Fe2+ + CO + 3 [oxidized NADPH-hemoprotein reductase] + 3 H2O (opened conformation of the heme pocket facilitates sequential product release, first iron, then biliverdin, iron triggers slow dissociation of biliverdin) [Sugishima 2003]; protoheme + 3 [reduced NADPH-hemoprotein reductase] + 3 O2 = biliverdin + Fe2+ + CO + 3 [oxidized NADPH-hemoprotein reductase] + 3 H2O (heme degradation by heme oxygenase proceeds through three successive steps of O2 activation. The first step is formation of alpha-meso-hydroxyheme from heme, second formation of verdoheme from alpha-meso-hydroxyheme, the third step is the ring opening of verdoheme. Only alpha-verdoheme with the O atom in its alpha position, and not beta-, gamma-, or delta-verdoheme, is converted to biliverdin. The third step, like the first, shows regiospecificity, the distal Asp plays an important role in this step, similar to the first. The substrate heme is sandwiched between two helices, termed the proximal and distal helices. Reaction mechanism, overview) [Unno 2012]
Natural substrates and products in Rattus norvegicus: heme + 2 NADPH + 2 H+ + 2 O2 -> biliverdin + Fe2+ + CO + 2 NADP+ + H2O (involved in heme metabolism) [Maines 1977a, Schacter 1978]; involved in the control of wound healing [Wagener 2003]; HO-1 is involved in host defense reactions against various stresses, HO-1 modulates immunocyte activation and functions and suppresses mast cell degranulation, overview [Yasui 2007]; heme + AH2 + O2 -> biliverdin + Fe2+ + CO + A + H2O [Roman 2007, Liu 2007, Eipel 2007, Chow 2008, Li Volti 2007]; butylated hydroxyanisole stimulates heme oxygenase-1 gene expression and inhibits neointima formation in rat arteries involving Nrf2 activation, overview [Liu 2007]; heme + AH2 + O2 -> biliverdin + Fe2+ + CO + A + H2O (the gene encoding HO-1 is a Nrf2-regulated gene. NF-E2 related factor 2 activation and heme oxygenase-1 induction by tert-butylhydroquinone protect against deltamethrin-mediated oxidative stress in PC12 cells, e.g. by H2O2 and 6-hydroxydopamine) [Li 2007]; heme + AH2 + O2 -> biliverdin + Fe2+ + CO + A + H2O (HO-1 is a heat shock protein, and it provides endogenous anti-oxidant and anti-inflammatory moieties which can modulate colonic inflammation) [Horvath 2008]; heme + AH2 + O2 -> biliverdin + Fe2+ + CO + A + H2O (in vascular smooth muscle cells, induction of HO-1 confers vascular protection against cellular proliferation mainly via its up-regulation of the cyclin-dependent kinase inhibitor p21WAF1/CIP1 that is involved in negative regulation of cellular proliferation, overview) [Pae 2007]; heme + AH2 + O2 -> biliverdin + Fe2+ + CO + A + H2O (heme oxygenase is the rate-limiting enzyme in heme degradation to biliverdin, heme oxygenase-1 catalyzes the degradation of heme and forms antioxidant bile pigments as well as the signaling molecule carbon monoxide, HO-1 is inducible in response to a variety of chemical and physical stress conditions to function as a cytoprotective molecule. Catalytic inactive heme oxygenase-1 deletion mutant protein regulates its own expression in oxidative stress in a positive feedback manner, feed-forward autoregulation of HO-1 in oxidative stress, overview, HO-1 protein also plays a role in regulating cadmium chloride-mediated HO-1 gene induction) [Lin 2008b]; HO-1 regulation, HO-1 autoregulation, and HO-1 regulatory functions, activation of MAPK pathways is not required in HO-1 self-regulation, overview [Lin 2008b]; heme + AH2 + O2 -> biliverdin + Fe2+ + CO + A + H2O (HO-1 is the rate-limiting enzyme in heme degradation) [Lin 2007]
Natural substrates and products in Rattus norvegicus: HO-1 protein delivery mediates activation of various transcription factors, nuclear localization of HO-1 has a signalling role, effect of nuclear localization of HO-1oncell viability, overview [Lin 2007]; NO derived from LPS-induced nitric oxide synthase, NOS, entails an increase in HO activity and this activity, in turn, is involved in the consequent inhibition of NOS, overview [Grion 2007]; heme + AH2 + O2 -> biliverdin + Fe2+ + CO + A + H2O (HO-1 acts as anti-oxidant and protects cells against injury, it regulates neutrophil O2- production and protects the intestine from damage following EtOH and burn injury, overview) [Li 2008a]; heme + AH2 + O2 -> biliverdin + Fe2+ + CO + A + H2O (HO-1 catalyzes the rate-limiting step of heme degradation and plays an important anti-inflammatory role via its enzymatic products carbon monoxide and biliverdin) [Naidu 2008]; PMA-dependent activation of HO-1 is mediated via a nonclassical NF-kappaB pathway that is independent of IKK2 activity [Naidu 2008]; heme + AH2 + O2 -> biliverdin + Fe2+ + CO + A + H2O (heme degradation) [Aziz 2008]; the enzyme activity is positively correlated with nitric oxide and cGMP levels in cavernous tissue, overview [Aziz 2008]; heme + AH2 + O2 -> biliverdin + Fe2+ + CO + A + H2O (the enzyme plays a protective role against hypoxic injury, and in the vicious cycle of low-flow priapism) [Jin 2008]; expression and activity of heme oxygenase-1 is elevated in artificially induced low-flow priapism in rat penile tissues, overview [Jin 2008]; inhibition of heme oxygenase-1 protects against tissue injury in carbon tetrachloride exposed livers, SnPP-IX-mediated HO-1 inhibition markedly aggravates intrahepatic leukocyte-endothelial cell interaction with an almost 2fold increase of the number of adherent leukocytes when compared with solely CCl4-exposed livers, overview [Eipel 2007]; heme + AH2 + O2 -> biliverdin + Fe2+ + CO + A + H2O (statin-induced heme oxygenase-1 increases NF-kappaB activation and oxygen radical production in cultured neuronal cells exposed to lipopolysaccharide, overview) [Hsieh 2008]; HO-1 and its byproduct biliverdin play major roles in the pathophysiological cascade leading to renal I/R injury [Li Volti 2007]; heme + 3 AH2 + 3 O2 -> biliverdin + Fe2+ + CO + 3 A + 3 H2O (requires three oxidative reaction steps, via alpha-meso-hydroxy-heme and verdoheme, detailed overview) [Matsui 2010]; The first HO reaction step is the regiospecific hydroxylation of the porphyrin alpha-meso-carbon atom, the second is a rapid, spontaneous autooxidation of the reactive alpha-meso-hydroxyheme in which the HO enzyme does not play a critical role. The third reaction step is a major rate-determining step of HO catalysis to regulate the enzyme activity. HO catalysis is unique in that all three O2 activations are performed by the substrate itself, analysis of structural and biochemical properties of HO catalysis, especially its first and third oxygenation steps, overview. FeOOH verdoheme is the key intermediate of the ring-opening reaction, mecjanism, overview. Critical functioning of the FeOOH species in HO heme self-oxidation and catalytic importance of the distal hydrogenbonding network in its unique O2 activation [Matsui 2010]
Natural substrates and products in Rattus norvegicus: heme + 3 AH2 + 3 O2 -> biliverdin + Fe2+ + CO + 3 A + 3 H2O [Vlahakis 2013, Sorrenti 2012, Unno 2012]; protoheme + [reduced NADPH-hemoprotein reductase] + O2 -> biliverdin + Fe2+ + CO + [oxidized NADPH-hemoprotein reductase] + H2O [Kong 2015]; protoheme + [reduced NADPH-hemoprotein reductase] + H+ + O2 -> biliverdin-IX-alpha + CO + Fe2+ + [oxidized NADPH-hemoprotein reductase] + H2O [Noguchi 1982]
Substrates and products in Rattus norvegicus: heme + electron donor + O2 -> biliverdin + Fe2+ + CO + oxidized eletron donor + H2O (electron donor NADPH) [Yoshida 1979, Maines 1977a, Kutty 1982, Rosenberg 1989]; heme + electron donor + O2 -> biliverdin + Fe2+ + CO + oxidized eletron donor + H2O (electron donor NADH) [Maines 1977a, Kutty 1982, Rosenberg 1989]; heme + electron donor + O2 -> biliverdin + Fe2+ + CO + oxidized eletron donor + H2O (NADPH is more effective than NADH) [Maines 1977a, Trakshel 1986]; methemoglobin + electron donor + O2 -> ? (30% of activity with heme) [Maines 1977a]; heme + electron donor + O2 -> biliverdin + Fe2+ + CO + oxidized eletron donor + H2O (iron-protoporphyrin IX is the most active substrate, lower activity with: iron-mesoporphyrin IX, iron-deuteroheme IX, iron-coproheme I, alpha and beta chain of hemoglobin, poor substrates: oxyhemoglobin, carboxyhemoglobin, myoglobin) [Schacter 1978]; heme + electron donor + O2 -> biliverdin + Fe2+ + CO + oxidized eletron donor + H2O (porphyrins without chelated iron and metalloporphyrins other than iron porphyrins are not oxidized) [Schacter 1978]; methemoglobin + electron donor + O2 -> ? [Schacter 1978]; heme + electron donor + O2 -> biliverdin + Fe2+ + CO + oxidized eletron donor + H2O (overview, substrate specificity) [Frydman 1981, Tomaro 1984, Maines 1977b, Trakshel 1986]; heme + electron donor + O2 -> biliverdin + Fe2+ + CO + oxidized eletron donor + H2O (synthetic hemins XIII and III and iron porphyrin are better substrates than the natural substrate hemin IX, 83 and 86% of hemin IX activity with mesohemin IX and hematohemin IX respectively) [Frydman 1981, Tomaro 1984]; Co-heme + NADPH + H+ + O2 <=> biliverdin Ixalpha + Co2+ + CO + NAD+ + H2O [Maines 1977b]; Fe-heme + [reduced NADPH-hemoprotein reductase] + O2 <=> biliverdin Ixalpha + Fe2+ + CO + NAD+ + H2O [Maines 1977b]; heme + electron donor + O2 -> biliverdin + Fe2+ + CO + oxidized eletron donor + H2O (Ni, Mn, and Sn protoporphyrin IX is not oxidized) [Maines 1977b]; heme + electron donor + O2 -> biliverdin + Fe2+ + CO + oxidized eletron donor + H2O (oxidation of Co-heme) [Maines 1977b]; hematoheme + NADPH + H+ + O2 <=> hematobiliverdin Fe2+ + CO + NAD+ + H2O [Kutty 1982]; heme + electron donor + O2 -> biliverdin + Fe2+ + CO + oxidized eletron donor + H2O (enzyme oxidizes protoheme, hematoheme, hematoheme dimethyl ester, dicysteinyl hematoheme, and heme undecapeptide, conversion of hematoheme to hematobilirubin requires the presence of: NADPH, NADPH-cytochrome c reductase, biliverdin reductase and O2) [Kutty 1982]
Substrates and products in Rattus norvegicus: heme + electron donor + O2 -> biliverdin + Fe2+ + CO + oxidized eletron donor + H2O (intact cytochrome c is not oxidized) [Kutty 1982]; heme + electron donor + O2 -> biliverdin + Fe2+ + CO + oxidized eletron donor + H2O (testis heme oxygenase 2 oxidizes Fe-protopophyrin, ferric hematoporphyrin acetate and ferric hematoporphyrin) [Trakshel 1986]; heme + electron donor + O2 -> biliverdin + Fe2+ + CO + oxidized eletron donor + H2O (enzyme catalyzes oxidative cleavage of both heme b and heme c) [Yoshinaga 1982b]; heme + electron donor + O2 -> biliverdin + Fe2+ + CO + oxidized eletron donor + H2O [Zhou 2000, Hsu 2006, Yasui 2007, Sugishima 2007, Roman 2007]; alpha-meso-hydroxyhemin IX + reduced acceptor + O2 -> verdoheme IXalpha + CO + acceptor + H2O [Zhang 2003]; beta-meso-hydroxyhemin IX + reduced acceptor + O2 -> verdoheme IXbeta + CO + acceptor + H2O [Zhang 2003]; delta-meso-hydroxyhemin IX + reduced acceptor + O2 -> verdoheme IXdelta + CO + acceptor + H2O [Zhang 2003]; gamma-meso-hydroxyhemin IX + reduced acceptor + O2 -> verdoheme IXgamma + CO + acceptor + H2O [Zhang 2003]; hemin + reduced acceptor + O2 -> alpha-meso-hydroxyhemin IX + CO + acceptor + H2O [Zhang 2003]; reaction proceeds via three steps, first step is alpha-regioselective hydroxylation of hemin, second degradation of meso-hydroxyhemin to verdoheme and third degradation of verdoheme to biliverdin, which again is stereoselective for verdoheme IXalpha. In the second step, enzyme would convert all four isomers of meso-hydroxyhemin [Zhang 2003]; verdoheme IXalpha + H2O -> biliverdin IXalpha + Fe2+ [Zhang 2003]; heme + NADH + O2 -> biliverdin + Fe2+ + CO + NAD+ + H2O [Kawakami 2006]; heme + 2 NADPH + 2 H+ + 2 O2 -> biliverdin + Fe2+ + CO + 2 NADP+ + H2O [Vlahakis 2006]; heme + AH2 + O2 -> biliverdin + Fe2+ + CO + A + H2O [Li 2007, Horvath 2008, Pae 2007, Lin 2008b, Lin 2007, Li 2008a, Naidu 2008, Aziz 2008, Jin 2008, Hsieh 2008]; heme + electron donor + O2 -> biliverdin + Fe2+ + CO + oxidized electron donor + H2O [Vlahakis 2009, Nakao 2008, Rahman 2010]; heme oxygenase activity in rat spleen and brain microsomal fractions is determined by the quantitation of CO formed from the degradation of methemalbumin, i.e. heme complexed with albumin; products: (not stated) [Roman 2010]; structure-function relationship and analysis, overview [Matsui 2010]; heme + 3 AH2 + 3 O2 -> biliverdin + Fe2+ + CO + 3 A + 3 H2O (reaction intermediate verdoheme and the verdoheme-enzyme complex are gradually degraded in the presence of O2) [Unno 2012]
Cofactors in Rattus norvegicus: NADH (NADPH is more effective than NADH) [Maines 1977a]; NADPH (NADPH is more effective than NADH) [Maines 1977a]; heme (hemoprotein, heme is both substrate and cofactor, heme oxygenase-2 binds heme at heme regulatory motifs with a conserved Cys-Pro pair) [Ding 1999]; heme [Vlahakis 2006, Vlahakis 2009, Nakao 2008, Rahman 2010]
Metals and ions in Rattus norvegicus: Fe2+ [Vlahakis 2006]; Mg2+ [Pae 2007, Grion 2007]
Activators (+) in Rattus norvegicus: cysteine (0.1 mM, slight stimulation, inhibition at 1 mM) [Maines 1977a]; Calmodulin (calcium-dependent binding to enzyme, 3fold increase in catalytic activity) [Boehning 2004]; butylated hydroxyanisole stimulates heme oxygenase-1 gene expression after rat carotid artery injury, overview [Liu 2007]; heme oxygenase-1 is induced by tert-butylhydroquinone and by deltamethrin via activation of Nrf2, overview [Li 2007]; 2,4,6-Trinitrobenzene sulfonic acid (induces HO-1 expression in the colon and stimulates its catalytic activity) [Horvath 2008]; 5-aminosalicylic acid (induces HO-1 expression in the colon and stimulates its catalytic activity) [Horvath 2008]; HO-1 is a heat shock protein with anti-inflammatory activity [Horvath 2008]; curcumin, but not its metabolite tetrahydrocurcumin, induces HO-1 expression and growth inhibition of vascular smooth muscle cells through Nrf2-dependent antioxidant response element, ARE, activation, mechanism, overview, curcumin is isolated from the rhizomes of turmeric [Pae 2007]; HO-1 is inducible in response to a variety of chemical and physical stress conditions to function as a cytoprotective molecule, hemin and cadmium chloride-mediated HO-1 induction, overview [Lin 2008b]; lipopolysaccharide (activates the enzyme, activation is partly reduced by addition of inhibitor Sn-protoporphyrin) [Grion 2007]; cobalt protoporphyrin IX chloride (Copp, a HO-1 activator) [Li 2008a]; the HO-1 gene is transcriptionally induced by the phorbol ester PMA, mediated via a newly identified kappaB element of the proximal rat HO-1 gene promoter region, overview [Naidu 2008]; the enzyme activity is positively correlated with nitric oxide and cGMP levels in cavernous tissue, overview [Aziz 2008]; sildenafil [Aziz 2008]; tadalafil [Aziz 2008]; vardenafil [Aziz 2008]; CCl4 induces HO-1 expression in the liver [Eipel 2007]; simvastatin induces the enzyme in neurons, HO-1 upregulation is significantly associated with increased nuclear factor kappa B activation, manifested as IkappaBalpha phosphorylation and p65 nuclear translocation, as well as increased production of superoxides, inhibition of the effects by zinc protoporphyrin [Hsieh 2008]; SnCl2 (is a potent and specific inducer of renal HO-1 expression and activity) [Li Volti 2007]; no significant changes in HO-1 mRNA levels between ethanol treated and pair-fed control [Zheng 2008]
Inhibitors (-) in Rattus norvegicus: 2-mercaptoethanol (0.1 mM, 81% inhibition) [Maines 1977a]; 4-hydroxymercuribenzoate (1 mM, complete inhibition) [Maines 1977a]; cysteine (1 mM, 67% inhibition) [Maines 1977a]; dithiothreitol (0.01 mM, 88% inhibition) [Maines 1977a]; Hg2+ (0.3 mM, complete inhibition) [Maines 1977a]; iodoacetamide (5 mM, 39% inhibition, 10 mM, 79% inhibition) [Maines 1977a]; p-chloromercuribenzoate [Maines 1977a]; 1,10-phenanthroline (weak) [Schacter 1978]; 2,2'-dipyridyl (weak) [Schacter 1978]; 4-hydroxymercuribenzoate [Schacter 1978]; CO (strong inhibition) [Schacter 1978]; Co2+ (0.4 mM, significant inhibition) [Schacter 1978]; Cu2+ (0.2 mM, significant inhibition) [Schacter 1978]; cysteine [Schacter 1978]; EDTA (weak) [Schacter 1978]; KCN (strong inhibition) [Schacter 1978]; NaN3 (strong inhibition) [Schacter 1978]; Porphyrins (protoporphyrin IX, Zn-protoporphyrin IX, 2,4-diacetyldeuteroporphyrin IX, deuteroporphyrin IX, coproporphyrin II, III and IV) [Frydman 1981]; Porphyrins (Ni, Mn, and Sn-protoporphyrin IX; overview) [Maines 1977b]; CO [Kutty 1982, Trakshel 1986]; KCN [Kutty 1982, Trakshel 1986]; NaN3 [Kutty 1982, Trakshel 1986]; Sn-protoporphyrin [Rosenberg 1989]; 3-morpholinosydnonimine (NO-donor, 27% inhibition of recombinant heme oxygenase-2) [Ding 1999]; S-nitroso-N-acetyl-pennicillamine (NO-donor, 23% inhibition of recombinant heme oxygenase-2) [Ding 1999]; sodium nitroprusside (NO-donor, 58% inhibition of recombinant heme oxygenase-2) [Ding 1999]; calmidazolium chloride (inhibition of calmodulin-stimulation, 50% inhibition at 0.008 mM) [Boehning 2004]; Sn protoporphyrin IX [Farhangkhoee 2003]; Sn-protoporphyrin (0.001 mM, 84% inhibition of HO-1, 99% inhibition of HO-2) [Hsu 2006]; Zn-protoporphyrin (0.001 mM, 87% inhibition of HO-1, 91% inhibition of HO-2) [Hsu 2006]; Zn (II) protoporphyrin IX (a specific HO-1 inhibitor, inhibition of HO-1 activity by Zn (II) protoporphyrin IX, a specific HO-1 inhibitor, prevents the suppression of TNF-alpha production. The cytokine inhibition by HO-1 is associated with selective suppression of the DNA-binding activity of AP-1 transcription factors) [Yasui 2007]; Zn(II) protoporphyrin IX (0.02 mM, potent inhibitor) [Yasui 2007]; 2-[2-(4-chlorophenyl)ethyl]-2-[(1H-imidazol-1-yl)methyl]-1,3-dioxolane (1 mM, potent inhibitor) [Sugishima 2007]; Cr-containing protoporphyrin IX (potent inhibitor) [Sugishima 2007]; (+-)-1-(1H-imidazol-1-yl)-4-(4-iodophenyl)-2-butanol hydrochloride (IC50: 0.00006 mM) [Roman 2007]

Enzyme: EC 1.14.14.18: heme oxygenase (biliverdin-producing).
Class: Oxidoreductases > Acting on paired donors, with incorporation or reduction of molecular oxygen > With reduced flavin or flavoprotein as one donor, and incorporation of one atom of oxygen into the other donor
Synonyms: biliverdin-producing heme oxygenase, ChuS, ChuZ, haem oxygenase, heme oxygenase, heme oxygenase 1, heme oxygenase 2, heme oxygenase-1, heme oxygenase-2, HemO, Hmox1, Hmox1a, Hmox1b, Hmox2, Hmox2a, Hmox2b, HmuO, Hmx1, HO, HO-1, HO-2, Ho1, Ho2, Ho3, HO4, HSP32, HugZ, HY1, inducible heme oxygenase-1, More, MsHO1, ORP33 proteins, oxygenase, heme (decyclizing), pbsA1, PigA, proteins, specific or class, ORP33 (oxygen-regulated protein 33,000-mol.-wt.), Syn HO-1, Syn HO-2
BRENDA pathways: heme metabolism
KEGG pathways: Biosynthesis of secondary metabolites; Porphyrin metabolism
MetaCyc pathways: heme degradation I
Protein in Rattus norvegicus: studied in [Yoshida 1979, Maines 1977a, Schacter 1978, Frydman 1981, Tomaro 1984, Maines 1977b, Kutty 1982, Rosenberg 1989, Yoshinaga 1982b, Ding 1999, Zhou 2000, Christova 2002, Ryter 2002, Davydov 2002, Hsu 2006, Kawakami 2006, Vlahakis 2006, Vlahakis 2009, Nakao 2008, Nath 2010, Roman 2010, Kong 2015, Noguchi 1982]; 2 isoforms: heme oxygenase-1, inducible; heme oxygenase-2, constitutive; only minute amounts of heme oxygenase-1 in testis [Trakshel 1986]; 2 isoforms: heme oxygenase-1, inducible; heme oxygenase-2, constitutive [Trakshel 1989]; 2 isoforms: heme oxygenase-1, inducible; spleen heme oxygenase-1 is not induced by hematin; heme oxygenase-2, constitutive [Braggins 1986]; heme oxygenase-1 is a heat shock protein that is inducible by numerous stimuli, including heavy metals, oxidative stress and injury, and cytokines, a 3 isomer, heme oxygenase-3, exhibits 90% homology to heme oxygenase-2, its mRNA has been detected in several tissues including kidney [Botros 2002]; Hmox1 (P06762) [Sugishima 2002, Yasui 2007, Sugishima 2007, Li 2007, Pae 2007, Lin 2008b, Lin 2007, Naidu 2008, Chow 2008, Hsieh 2008, Li Volti 2007, Sorrenti 2012, Unno 2012, Hettiarachchi 2014]; truncated, soluble form [Zhang 2003]; isozyme HO-1 [Wagener 2003, Immenschuh 2003]; Hmox1 (P06762) (isozyme HO-1) [Sugishima 2003]; isozyme HO2 [Boehning 2004]; streptozotocin-induced diabetic rats [Farhangkhoee 2003]; constitutive isozyme HO-2; inducible isozyme HO-1 [Roman 2007]; Hmox1 (P06762) (male Sprague Dawley rats) [Liu 2007]; Hmox1 (P06762) (male Wistar rats) [Horvath 2008]; male Wistar rats [Grion 2007]; Hmox1 (P06762) (male sprague-dawley rats) [Li 2008a]; male sprague-dawley rats [Aziz 2008, Zheng 2008]; Hmox1 (P06762) (male Sprague-Dawley rats, inducible isozyme HO-1) [Jin 2008]; Hmox1 (P06762) (female and male Sprague Dawley rats) [Eipel 2007]; Hmox1 (P06762), Hmox2 (P23711) [Rahman 2010]; Hmox1 (P06762) (two isoforms, an inducible HO-1 and a constitutive HO-2) [Matsui 2010]; Hmox2 (P23711) (inducible isozyme HO-1, constitutive isozyme HO-2) [Vlahakis 2013]

References:
[Yoshida 1979] Yoshida, T.; Kikuchi, G. Purification and properties of heme oxygenase from rat liver microsomes (1979), J. Biol. Chem., 254, 4487-4491.
[Maines 1977a] Maines, M.D.; Ibrahim, N.G.; Kappas, A. Solubilization and partial purification of heme oxygenase from rat liver (1977), J. Biol. Chem., 252, 5900-5903.
[Schacter 1978] Schacter, B.A. Assay of microsomal heme oxygenase in liver and spleen (1978), Methods Enzymol., 52, 367-372.
[Frydman 1981] Frydman, R.B.; Tomaro, M.L.; Buldain, G.; Awruch, J.; Diaz, L.; Frydman, B. Specificity of heme oxygenase: a study with synthetic hemins (1981), Biochemistry, 20, 5177-5182.
[Tomaro 1984] Tomaro, M.L.; Frydman, R.B.; Frydman, B.; Pandey, R.K.; Smith, K.M. The oxidation of hemins by microsomal heme oxygenase. Structural requirements for the retention of substrate activity (1984), Biochim. Biophys. Acta, 791, 342-349.
[Maines 1977b] Maines, M.D.; Kappas, A. Enzymatic oxidation of cobalt protoporphyrin IX: observations on the mechanism of heme oxygenase action (1977), Biochemistry, 16, 419-423.
[Kutty 1982] Kutty, R.K.; Maines, M.D. Oxidation of heme c derivatives by purified heme oxygenase. Evidence for the presence of one molecular species of heme oxygenase in the rat liver (1982), J. Biol. Chem., 257, 9944-9952.
[Trakshel 1986] Trakshel, G.M.; Kutty, R.K.; Maines, M.D. Purification and characterization of the major constitutive form of testicular heme oxygenase. The noninducible isoform (1986), J. Biol. Chem., 261, 11131-11137.
[Trakshel 1989] Trakshel, G.M.; Maines, M.D. Multiplicity of heme oxygenase isozymes. HO-1 and HO-2 are different molecular species in rat and rabbit (1989), J. Biol. Chem., 264, 1323-1328.
[Braggins 1986] Braggins, P.E.; Trakshel, G.M.; Kutty, R.K.; Maines, M.D. Characterization of two heme oxygenase isoforms in rat spleen: comparison with the hematin-induced and constitutive isoforms of the liver (1986), Biochem. Biophys. Res. Commun., 141, 528-533.
[Rosenberg 1989] Rosenberg, D.W.; Kappas, A. Characterization of heme oxygenase in the small intestinal epithelium (1989), Arch. Biochem. Biophys., 274, 471-480.
[Yoshinaga 1982b] Yoshinaga, T.; Sassa, S.; Kappas, A. The oxidative degradation of heme c by the microsomal heme oxygenase system (1982), J. Biol. Chem., 257, 7803-7807.
[Ding 1999] Ding, Y.; McCoubrey, W.K., Jr.; Maines, M.D. Interaction of heme oxygenase-2 with nitric oxide donors: is the oxygenase an intracellular sink for NO? (1999), Eur. J. Biochem., 264, 854-861.
[Zhou 2000] Zhou, H.; Migita, C.T.; Sato, M.; Sun, D.; Zhang, X.; Ikeda-Saito, M.; Fujii, H.; Yoshida, T. Participation of Carboxylate Amino Acid Side Chain in Regiospecific Oxidation of Heme by Heme Oxygenase (2000), J. Am. Chem. Soc., 122, 8311-8312.
[Botros 2002] Botros, F.T.; Laniado-Schwartzmann, M.; Abraham, N.G. Regulation of cyclooxygenase- and cytochrome P450-derived eicosanoids by heme oxygenase in the rat kidney (2002), Hypertension, 39, 639-644.
[Christova 2002] Christova, T.Y.; Duridanova, D.B.; Setchenska, M.S. Enhanced heme oxygenase activity increases the antioxidant defense capacity of guinea pig liver upon acute cobalt chloride loading: comparison with rat liver (2002), Comp. Biochem. Physiol. C, 131, 177-184.
[Ryter 2002] Ryter, S.W.; Otterbein, L.E.; Morse, D.; Choi, A.M.K. Heme oxygenase/carbon monoxide signaling pathways: Regulation and functional significance (2002), Mol. Cell. Biochem., 234-235, 249-263.
[Sugishima 2002] Sugishima, M.; Sakamoto, H.; Higashimoto, Y.; Omata, Y.; Hayashi, S.; Noguchi, M.; Fukuyama, K. Crystal structure of rat heme oxygenase-1 in complex with heme bound to azide. Implication for regiospecific hydroxylation of heme at the alpha-meso carbon (2002), J. Biol. Chem., 277, 45086-45090.
[Davydov 2002] Davydov, R.; Kofman, V.; Fujii, H.; Yoshida, T.; Ikeda-Saito, M.; Hoffman, B.M. Catalytic mechanism of heme oxygenase through EPR and ENDOR of cryoreduced oxy-heme oxygenase and its Asp 140 mutants (2002), J. Am. Chem. Soc., 124, 1798-1808.
[Zhang 2003] Zhang, X.; Fujii, H.; Matera, K.M.; Migita, C.T.; Sun, D.; Sato, M.; Ikeda-Saito, M.; Yoshida, T. Stereoselectivity of each of the three steps of the heme oxygenase reaction: Hemin to meso-hydroxyhemin, meso-hydroxyhemin to verdoheme, and verdoheme to biliverdin (2003), Biochemistry, 42, 7418-7426.
[Wagener 2003] Wagener, F.A.; van Beurden, H.E.; von den Hoff, J.W.; Adema, G.J.; Figdor, C.G. The heme-heme oxygenase system: a molecular switch in wound healing (2003), Blood, 102, 521-528.
[Sugishima 2003] Sugishima, M.; Sakamoto, H.; Higashimoto, Y.; Noguchi, M.; Fukuyama, K. Crystal structure of rat heme oxygenase-1 in complex with biliverdin-iron chelate. Conformational change of the distal helix during the heme cleavage reaction (2003), J. Biol. Chem., 278, 32352-32358.
[Boehning 2004] Boehning, D.; Sedaghat, L.; Sedlak, T.W.; Snyder, S.H. Heme oxygenase-2 is activated by calcium-calmodulin (2004), J. Biol. Chem., 279, 30927-30930.
[Immenschuh 2003] Immenschuh, S.; Baumgart-Vogt, E.; Tan, M.; Iwahara, S.; Ramadori, G.; Fahimi, H.D. Differential cellular and subcellular localization of heme-binding protein 23/peroxiredoxin I and heme oxygenase-1 in rat liver (2003), J. Histochem. Cytochem., 51, 1621-1631.
[Farhangkhoee 2003] Farhangkhoee, H.; Khan, Z.A.; Mukherjee, S.; Cukiernik, M.; Barbin, Y.P.; Karmazyn, M.; Chakrabarti, S. Heme oxygenase in diabetes-induced oxidative stress in the heart (2003), J. Mol. Cell. Cardiol., 35, 1439-1448.
[Hsu 2006] Hsu, M.; Muchova, L.; Morioka, I.; Wong, R.J.; Schroeder, H.; Stevenson, D.K. Tissue-specific effects of statins on the expression of heme oxygenase-1 in vivo (2006), Biochem. Biophys. Res. Commun., 343, 738-744.
[Yasui 2007] Yasui, Y.; Nakamura, M.; Onda, T.; Uehara, T.; Murata, S.; Matsui, N.; Fukuishi, N.; Akagi, R.; Suematsu, M.; Akagi, M. Heme oxygenase-1 inhibits cytokine production by activated mast cells (2007), Biochem. Biophys. Res. Commun., 354, 485-490.
[Sugishima 2007] Sugishima, M.; Higashimoto, Y.; Oishi, T.; Takahashi, H.; Sakamoto, H.; Noguchi, M.; Fukuyama, K. X-ray crystallographic and biochemical characterization of the inhibitory action of an imidazole-dioxolane compound on heme oxygenase (2007), Biochemistry, 46, 1860-1867.
[Roman 2007] Roman, G.; Riley, J.G.; Vlahakis, J.Z.; Kinobe, R.T.; Brien, J.F.; Nakatsu, K.; Szarek, W.A. Heme oxygenase inhibition by 2-oxy-substituted 1-(1H-imidazol-1-yl)-4-phenylbutanes: Effect of halogen substitution in the phenyl ring (2007), Bioorg. Med. Chem., 15, 3225-3234.
[Kawakami 2006] Kawakami, T.; Takahashi, T.; Shimizu, H.; Nakahira, K.; Takeuchi, M.; Katayama, H.; Yokoyama, M.; Morita, K.; Akagi, R.; Sassa, S. Highly liver-specific heme oxygenase-1 induction by interleukin-11 prevents carbon tetrachloride-induced hepatotoxicity (2006), Int. J. Mol. Med., 18, 537-546.
[Vlahakis 2006] Vlahakis, J.Z.; Kinobe, R.T.; Bowers, R.J.; Brien, J.F.; Nakatsu, K.; Szarek, W.A. Imidazole-dioxolane compounds as isozyme-selective heme oxygenase inhibitors (2006), J. Med. Chem., 49, 4437-4441.
[Liu 2007] Liu, X.M.; Azam, M.A.; Peyton, K.J.; Ensenat, D.; Keswani, A.N.; Wang, H.; Durante, W. Butylated hydroxyanisole stimulates heme oxygenase-1 gene expression and inhibits neointima formation in rat arteries (2007), Cardiovasc. Res., 74, 169-179.
[Li 2007] Li, H.Y.; Zhong, Y.F.; Wu, S.Y.; Shi, N. NF-E2 related factor 2 activation and heme oxygenase-1 induction by tert-butylhydroquinone protect against deltamethrin-mediated oxidative stress in PC12 cells (2007), Chem. Res. Toxicol., 20, 1242-1251.
[Horvath 2008] Horvath, K.; Varga, C.; Berko, A.; Posa, A.; Laszlo, F.; Whittle, B.J. The involvement of heme oxygenase-1 activity in the therapeutic actions of 5-aminosalicylic acid in rat colitis (2008), Eur. J. Pharmacol., 581, 315-323.
[Pae 2007] Pae, H.O.; Jeong, G.S.; Jeong, S.O.; Kim, H.S.; Kim, S.A.; Kim, Y.C.; Yoo, S.J.; Kim, H.D.; Chung, H.T. Roles of heme oxygenase-1 in curcumin-induced growth inhibition in rat smooth muscle cells (2007), Exp. Mol. Med., 39, 267-277.
[Lin 2008b] Lin, Q.S.; Weis, S.; Yang, G.; Zhuang, T.; Abate, A.; Dennery, P.A. Catalytic inactive heme oxygenase-1 protein regulates its own expression in oxidative stress (2008), Free Radic. Biol. Med., 44, 847-855.
[Lin 2007] Lin, Q.; Weis, S.; Yang, G.; Weng, Y.H.; Helston, R.; Rish, K.; Smith, A.; Bordner, J.; Polte, T.; Gaunitz, F.; Dennery, P.A. Heme oxygenase-1 protein localizes to the nucleus and activates transcription factors important in oxidative stress (2007), J. Biol. Chem., 282, 20621-20633.
[Grion 2007] Grion, N.; Repetto, E.M.; Pomeraniec, Y.; Calejman, C.M.; Astort, F.; Sanchez, R.; Pignataro, O.P.; Arias, P.; Cymeryng, C.B. Induction of nitric oxide synthase and heme oxygenase activities by endotoxin in the rat adrenal cortex: involvement of both signaling systems in the modulation of ACTH-dependent steroid production (2007), J. Endocrinol., 194, 11-20.
[Li 2008a] Li, X.; Schwacha, M.G.; Chaudry, I.H.; Choudhry, M.A. Heme oxygenase-1 protects against neutrophil-mediated intestinal damage by down-regulation of neutrophil p47phox and p67phox activity and O2-production in a two-hit model of alcohol intoxication and burn injury (2008), J. Immunol., 180, 6933-6940.
[Naidu 2008] Naidu, S.; Wijayanti, N.; Santoso, S.; Kietzmann, T.; Immenschuh, S. An atypical NF-kappaB-regulated pathway mediates phorbol ester-dependent heme oxygenase-1 gene activation in monocytes (2008), J. Immunol., 181, 4113-4123.
[Aziz 2008] Aziz, M.T.A.; Mostafa, T.; Atta, H.; Rashed, L.; Marzouk, S.A.; Obaia, E.M.; Sabry, D.; Hassouna, A.A.; El-Shehaby, A.M.; Aziz, A.T. The role of PDE5 inhibitors in heme oxygenase-cGMP relationship in rat cavernous tissues (2008), J. Sex Med., 5, 1636-1645.
[Jin 2008] Jin, Y.C.; Gam, S.C.; Jung, J.H.; Hyun, J.S.; Chang, K.C.; Hyun, J.S. Expression and activity of heme oxygenase-1 in artificially induced low-flow priapism in rat penile tissues (2008), J. Sex Med., 5, 1876-1882.
[Eipel 2007] Eipel, C.; Eisold, M.; Schuett, H.; Vollmar, B. Inhibition of heme oxygenase-1 protects against tissue injury in carbon tetrachloride exposed livers (2007), J. Surg. Res., 139, 113-120.
[Chow 2008] Chow, J.M.; Huang, G.C.; Lin, H.Y.; Shen, S.C.; Yang, L.Y.; Chen, Y.C. Cytotoxic effects of metal protoporphyrins in glioblastoma cells: roles of albumin, reactive oxygen species, and heme oxygenase-1 (2008), Toxicol. Lett., 177, 97-107.
[Hsieh 2008] Hsieh, C.H.; Jeng, S.F.; Hsieh, M.W.; Chen, Y.C.; Rau, C.S.; Lu, T.H.; Chen, S.S. Statin-induced heme oxygenase-1 increases NF-kappaB activation and oxygen radical production in cultured neuronal cells exposed to lipopolysaccharide (2008), Toxicol. Sci., 102, 150-159.
[Li Volti 2007] Li Volti, G.; Sorrenti, V.; Murabito, P.; Galvano, F.; Veroux, M.; Gullo, A.; Acquaviva, R.; Stacchiotti, A.; Bonomini, F.; Vanella, L.; Di Giacomo, C. Pharmacological induction of heme oxygenase-1 inhibits iNOS and oxidative stress in renal ischemia-reperfusion injury (2007), Transplant. Proc., 39, 2986-2991.
[Vlahakis 2009] Vlahakis, J.Z.; Hum, M.; Rahman, M.N.; Jia, Z.; Nakatsu, K.; Szarek, W.A. Synthesis and evaluation of imidazole-dioxolane compounds as selective heme oxygenase inhibitors: effect of substituents at the 4-position of the dioxolane ring (2009), Bioorg. Med. Chem., 17, 2461-2475.
[Zheng 2008] Zheng, J.; Tian, Q.; Hou, W.; Watts, J.A.; Schrum, L.W.; Bonkovsky, H.L. Tissue-specific expression of ALA synthase-1 and heme oxygenase-1 and their expression in livers of rats chronically exposed to ethanol (2008), FEBS Lett., 582, 1829-1834.
[Nakao 2008] Nakao, A.; Kaczorowski, D.J.; Sugimoto, R.; Billiar, T.R.; McCurry, K.R. Application of heme oxygenase-1, carbon monoxide and biliverdin for the prevention of intestinal ischemia/reperfusion injury (2008), J. Clin. Biochem. Nutr., 42, 78-88.
[Rahman 2010] Rahman, M.N.; Vlahakis, J.Z.; Roman, G.; Vukomanovic, D.; Szarek, W.A.; Nakatsu, K.; Jia, Z. Structural characterization of human heme oxygenase-1 in complex with azole-based inhibitors (2010), J. Inorg. Biochem., 104, 324-330.
[Nath 2010] Nath, K.A.; Hernandez, M.C.; Croatt, A.J.; Katusic, Z.S.; Juncos, L.A. Heme oxygenase activity as a determinant of the renal hemodynamic response to low-dose ANG II (2010), Am. J. Physiol. Regul. Integr. Comp. Physiol., 299, R1183-R1191.
[Roman 2010] Roman, G.; Rahman, M.; Vukomanovic, D.; Jia, Z.; Nakatsu, K.; Szarek, W. Heme oxygenase inhibition by 2-oxy-substituted 1-azolyl-4-phenylbutanes: effect of variation of the azole moiety. X-ray crystal structure of human heme oxygenase-1 in complex with 4-phenyl-1-(1H-1,2,4-triazol-1-yl)-2-butanone (2010), Chem. Biol. Drug Des., 75, 68-90.
[Matsui 2010] Matsui, T.; Iwasaki, M.; Sugiyama, R.; Unno, M.; Ikeda-Saito, M. Dioxygen activation for the self-degradation of heme: reaction mechanism and regulation of heme oxygenase (2010), Inorg. Chem., 49, 3602-3609.
[Vlahakis 2013] Vlahakis, J.Z.; Vukomanovic, D.; Nakatsu, K.; Szarek, W.A. Selective inhibition of heme oxygenase-2 activity by analogs of 1-(4-chlorobenzyl)-2-(pyrrolidin-1-ylmethyl)-1H-benzimidazole (clemizole): exploration of the effects of substituents at the N-1 position (2013), Bioorg. Med. Chem., 21, 6788-6795.
[Sorrenti 2012] Sorrenti, V.; Guccione, S.; Di Giacomo, C.; Modica, M.N.; Pittala, V.; Acquaviva, R.; Basile, L.; Pappalardo, M.; Salerno, L. Evaluation of imidazole-based compounds as heme oxygenase-1 inhibitors (2012), Chem. Biol. Drug Des., 80, 876-886.
[Unno 2012] Unno, M.; Matsui, T.; Ikeda-Saito, M. Crystallographic studies of heme oxygenase complexed with an unstable reaction intermediate, verdoheme (2012), J. Inorg. Biochem., 113, 102-109.
[Kong 2015] Kong, X.; Vukomanovic, D.; Nakatsu, K.; Szarek, W.A. Structure-activity relationships of 1,2-disubstituted benzimidazoles: selective inhibition of heme oxygenase-2 activity (2015), ChemMedChem, 10, 1435-1441.
[Noguchi 1982] Noguchi, M.; Yoshida, T.; Kikuchi, G. Identification of the product of heme degradation catalyzed by the heme oxygenase system as biliverdin IXalpha by reversed-phase high-performance liquid chromatography (1982), J. Biochem., 91, 1479-1483 .
[Hettiarachchi 2014] Hettiarachchi, N.; Dallas, M.; Al-Owais, M.; Griffiths, H.; Hooper, N.; Scragg, J.; Boyle, J.; Peers, C. Heme oxygenase-1 protects against Alzheimers amyloid-beta(1-42)-induced toxicity via carbon monoxide production (2014), Cell Death Dis., 5, e1569 .